Receptor: ASGR1
Organism: Homo sapiens
Protein name: Asialoglycoprotein receptor 1

Ligands in cell-cell communication lists:
1. TG (Thyroglobulin): listed by Baccin 2019 (via LIANA), CellPhoneDB (via LIANA), CellTalkDB, ConnectomeDB2025, EMBRACE (via LIANA), LIANA consensus, LRdb, NicheNet v1, NicheNet v2, OmniPath ligrecextra, Ramilowski 2015, connectomeDB2020, iTALK; secreted ligand; literature supported; predicted; PMID 12477859
2. HP (Haptoglobin): listed by CellTalkDB, EMBRACE (via LIANA), LIANA consensus, LRdb, NicheNet v2, OmniPath ligrecextra, Ramilowski 2015, iTALK; putative; PMID 32196115
3. HSP90B1 (Endoplasmin): listed by CellTalkDB, LRdb, OmniPath ligrecextra, iTALK; PMID 32196115, 12167617
4. F8 (Coagulation factor VIII): listed by ConnectomeDB2025; inferred from the human pair; PMID 15946216
5. HPR (Haptoglobin-related protein): listed by OmniPath ligrecextra